4-hydroxylaminobenzoate (cpd24698) in ModelSEED biochemistry

formula C7H6NO3, charge -1, mass 153.0; SMILES O=C([O-])c1ccc(NO)cc1; InChIKey ZIJKJLVJUJMAOP-UHFFFAOYSA-M

MetaCyc CPD-705

Formed in:
- 2 H+ + 4-Nitrobenzoic acid + 2 NADH-P-OR-NOP <=> H2O + 4-hydroxylaminobenzoate + 2 NAD-P-OR-NOP (rxn20714, EC 1.7.1.-)
- NH3 + Protocatechuate => H2O + H+ + 4-hydroxylaminobenzoate (rxn20717, EC 4.3.3.-)
- NADPH + O2 + H+ + ABEE => H2O + NADP + 4-hydroxylaminobenzoate (rxn22533)
- 2 NADPH + 2 H+ + 4-Nitrobenzoic acid => H2O + 2 NADP + 4-hydroxylaminobenzoate (rxn37016, EC 1.7.1.-)
- 2 NADH + 2 H+ + 4-Nitrobenzoic acid => H2O + 2 NAD + 4-hydroxylaminobenzoate (rxn37017, EC 1.7.1.-)
- O2 + ABEE + Donor-H2 <=> H2O + Acceptor + 4-hydroxylaminobenzoate (rxn59605)
Consumed in:
- O2 + 4-hydroxylaminobenzoate <=> H2O + 4-Nitrobenzoic acid (rxn22534)